# Soluble pyridine nucleotide transhydrogenase (sthA, PA2991); also called STH, NAD(P)(+) transhydrogenase [B-specific]

Organism: Pseudomonas aeruginosa PAO1
Location: Cytoplasm
General function: Involved in oxidoreductase activity
Specific function: Conversion of NADPH, generated by peripheral catabolic pathways, to NADH, which can enter the respiratory chain for energy generation

## Metabolites
NAD; NADH; NADP; NADPH

## Gene Ontology
Component: cell part; cytoplasm; intracellular part
Function: adenyl nucleotide binding; binding; catalytic activity; FAD or FADH2 binding; nucleoside binding; oxidoreductase activity; purine nucleoside binding
Process: cell redox homeostasis; cellular homeostasis; cellular process; metabolic process; oxidation reduction